rnaset2 (ZFIN:ZDB-GENE-030131-2513)
Organism: Danio rerio
Type: Gene Ontology causal activity model

Annotated activities:
- rnaset2 acts causally upstream of or within rRNA catabolic process [mutant phenotype: PMID 21199949]